Data on one enzyme class from the literature (BRENDA) (part 1 of 2)
Reaction: L-valine + H2O + NADP+ = 3-methyl-2-oxobutanoate + NH3 + NADPH + H+

Reaction and mechanism:
- L-valine + H2O + NADP+ = 3-methyl-2-oxobutanoate + NH3 + NADPH + H+ (kinetic mechanism); Streptomyces virginiae [Priestley 1989]

Natural substrates and products:
- L-valine + NAD(P)+ + H2O -> 2-oxoisovalerate + NH3 + NAD(P)H; Streptomyces virginiae [Hyun 2000b]
- L-valine + NAD(P)+ + H2O -> 2-oxoisovalerate + NH3 + NAD(P)H (VDH is required for utilization of branched chain amino acids, the catabolism appears to be an alternative source of n-butyrate, 2-methylmalonate, and propionate needed for biosynthesis of macrolide and polyether antibiotics); Kitasatospora aureofaciens, Kitasatospora aureofaciens BS-5, Streptomyces fradiae [Nguyen 1995b, Nguyen 1995c]
- L-valine + NAD(P)+ + H2O -> 2-oxoisovalerate + NH3 + NAD(P)H (VDH2 rather than VDH1 plays a role in metabolism of branched chain amino acids and thus in tylosin biosynthesis, expression of VDH1 is unstable); Streptomyces fradiae [Nguyen 1995c]
- L-valine + NAD(P)+ + H2O -> 2-oxoisovalerate + NH3 + NAD(P)H (first catabolic step of L-valine and some other branched chain L-amino acids, important role in providing precursors for biosynthesis of polyether antibiotic, salinomycin, that is produced at a high level); Streptomyces albus [Hyun 2000a, Hyun 2000b]
- L-valine + NAD(P)+ + H2O -> 2-oxoisovalerate + NH3 + NAD(P)H (first step in valine catabolism); Streptomyces coelicolor, Streptomyces virginiae, Streptomyces fradiae, Kitasatospora aureofaciens, Kitasatospora aureofaciens BS-5, Streptomyces fradiae 30/3 [Navarrete 1990, Priestley 1989, Nguyen 1995a, Nguyen 1995b]
- L-valine + NAD(P)+ + H2O -> 2-oxoisovalerate + NH3 + NAD(P)H (metabolic connection between valine catabolism and biosynthesis of macrolide or polyether antibiotics); Streptomyces coelicolor, Streptomyces fradiae, Kitasatospora aureofaciens, Kitasatospora aureofaciens BS-5, Streptomyces fradiae 30/3, Streptomyces albus [Navarrete 1990, Nguyen 1995a, Hyun 2000a, Hyun 2000b]
- L-valine + NAD(P)+ + H2O -> 2-oxoisovalerate + NH3 + NAD(P)H (regulatory enzyme involved in biosynthesis of n-butyrate, a building unit of the oligoketide antibiotic tylosin, NAD+ as natural cofactor for oxidative deamination); Streptomyces fradiae [Vancura 1988]
- L-valine + NAD(P)+ + H2O -> 2-oxoisovalerate + NH3 + NAD(P)H (two forms of enzyme activity: enzyme associated with subcellular structures in shoots or leaves probably plays a biosynthetic role for valine production and the soluble enzyme in roots plays a degradative role in valine catabolism); Pisum sativum [Kagan 1968, Kagan 1970]

Substrates and products:
- Ala-124 is involved in substrate binding, but less of nicotinamide coenzyme; Streptomyces albus [Hyun 2000a]
- Lys-79, Lys-91 are involved in substrate binding and catalysis; Streptomyces albus [Hyun 2000a, Hyun 2000b]
- NH3 is the sole substrate as amino donor; Streptomyces fradiae, Streptomyces fradiae 30/3 [Nguyen 1995c]
- NH3 is the sole substrate as amino donor; product: reductive amination: sequential ordered ternary-binary mechanism; Streptomyces virginiae [Priestley 1989]
- no activity with the D-isomers of the substrates; Priestia megaterium [Honorat 1990]
- no oxidative deamination of L-isoleucine and L-alanine; product: no reductive amination of 2-oxobutyrate; Pisum sativum [Kagan 1969, Kagan 1970]
- not: D-valine; Streptomyces coelicolor, Streptomyces coelicolor A3(2), Streptomyces albus [Navarrete 1990, Hyun 2000b]
- pro-S hydrogen at C-4' of NADH is transferred to substrate, B-stereospecific; product: reductive amination: sequential ordered ternary-binary mechanism; Streptomyces virginiae [Priestley 1989]
- L-2-aminobutyrate + H2O + NAD+ -> 2-oxobutyrate + NADH + NH3 (130% of the activity with L-valine); Streptomyces coelicolor [Navarrete 1990]
- L-2-aminobutyrate + H2O + NAD+ -> 2-oxobutyrate + NADH + NH3 (9% of the activity with L-leucine; product: 2-oxobutyrate is identical with alpha-ketobutyrate); Priestia megaterium [Honorat 1990]
- L-2-aminobutyrate + H2O + NAD+ -> 2-oxobutyrate + NADH + NH3 (9% of the activity with L-leucine; product: reductive amination: 28.1% of the activity with 2-oxoisovalerate); Priestia megaterium [Honorat 1990]
- L-2-aminobutyrate + H2O + NAD+ -> 2-oxobutyrate + NADH + NH3 (L-2-aminobutyrate is identical with L-alpha-aminobutyrate); Streptomyces coelicolor [Navarrete 1990, Hyun 2000b]
- L-2-aminobutyrate + H2O + NAD+ -> 2-oxobutyrate + NADH + NH3 (L-2-aminobutyrate is identical with L-alpha-aminobutyrate; product: 2-oxobutyrate is identical with alpha-ketobutyrate); Priestia megaterium [Honorat 1990]
- L-2-aminobutyrate + H2O + NAD+ -> 2-oxobutyrate + NADH + NH3 (L-2-aminobutyrate is identical with L-alpha-aminobutyrate; product: reductive amination: 28.1% of the activity with 2-oxoisovalerate); Priestia megaterium [Honorat 1990]
- L-2-aminobutyrate + H2O + NAD+ <=> 2-oxobutyrate + NADH + NH3 (68.9% of the activity with L-valine; product: 2-oxobutyrate is identical with alpha-ketobutyrate); Streptomyces fradiae [Vancura 1988]
- L-2-aminobutyrate + H2O + NAD+ <=> 2-oxobutyrate + NADH + NH3 (68.9% of the activity with L-valine; product: reductive amination: 78% of the activity with 2-oxoisovalerate); Streptomyces fradiae [Vancura 1988]
- L-2-aminobutyrate + H2O + NAD+ <=> 2-oxobutyrate + NADH + NH3 (9% of the activity with L-leucine; product: 2-oxobutyrate is identical with alpha-ketobutyrate); Priestia megaterium [Honorat 1990]
- L-2-aminobutyrate + H2O + NAD+ <=> 2-oxobutyrate + NADH + NH3 (9% of the activity with L-leucine; product: reductive amination: 28.1% of the activity with 2-oxoisovalerate); Priestia megaterium [Honorat 1990]
- L-2-aminobutyrate + H2O + NAD+ <=> 2-oxobutyrate + NADH + NH3 (L-2-aminobutyrate is identical with L-alpha-aminobutyrate; product: 2-oxobutyrate is identical with alpha-ketobutyrate); Priestia megaterium, Streptomyces fradiae, Streptomyces virginiae, Streptomyces albus, Kitasatospora aureofaciens [Honorat 1990, Vancura 1988, Priestley 1989, Hyun 2000b, Nguyen 1995b, Nguyen 1995c]
- L-2-aminobutyrate + H2O + NAD+ <=> 2-oxobutyrate + NADH + NH3 (L-2-aminobutyrate is identical with L-alpha-aminobutyrate; product: VDH2: reductive amination, 100% of the activity with 2-oxoisovalerate); Streptomyces fradiae [Nguyen 1995c]
- L-2-aminobutyrate + H2O + NAD+ <=> 2-oxobutyrate + NADH + NH3 (L-2-aminobutyrate is identical with L-alpha-aminobutyrate; product: VDH2: reductive amination, 116% of the activity with 2-oxoisovalerate); Kitasatospora aureofaciens [Nguyen 1995b]
- L-2-aminobutyrate + H2O + NAD+ <=> 2-oxobutyrate + NADH + NH3 (L-2-aminobutyrate is identical with L-alpha-aminobutyrate; product: reductive amination: 28.1% of the activity with 2-oxoisovalerate); Priestia megaterium [Honorat 1990]
- L-2-aminobutyrate + H2O + NAD+ <=> 2-oxobutyrate + NADH + NH3 (L-2-aminobutyrate is identical with L-alpha-aminobutyrate; product: reductive amination: 78% of the activity with 2-oxoisovalerate); Streptomyces fradiae [Vancura 1988]
- L-2-aminobutyrate + H2O + NAD+ <=> 2-oxobutyrate + NADH + NH3 (L-2-aminobutyrate is identical with L-alpha-aminobutyrate; product: reductive amination: 91.8% of the activity with 2-oxoisovalerate); Streptomyces albus [Hyun 2000b]
- L-2-aminobutyrate + H2O + NAD+ <=> 2-oxobutyrate + NADH + NH3 (VDH2: 125% of the activity with L-valine; product: 2-oxobutyrate is identical with alpha-ketobutyrate); Kitasatospora aureofaciens [Nguyen 1995b]
- L-2-aminobutyrate + H2O + NAD+ <=> 2-oxobutyrate + NADH + NH3 (VDH2: 125% of the activity with L-valine; product: VDH2: reductive amination, 116% of the activity with 2-oxoisovalerate); Kitasatospora aureofaciens [Nguyen 1995b]
- L-2-aminobutyrate + H2O + NAD+ <=> 2-oxobutyrate + NADH + NH3 (VDH2: preferred substrate, 158% of the activity with L-valine; product: 2-oxobutyrate is identical with alpha-ketobutyrate); Streptomyces fradiae [Nguyen 1995c]
- L-2-aminobutyrate + H2O + NAD+ <=> 2-oxobutyrate + NADH + NH3 (VDH2: preferred substrate, 158% of the activity with L-valine; product: VDH2: reductive amination, 100% of the activity with 2-oxoisovalerate); Streptomyces fradiae [Nguyen 1995c]
- L-2-aminobutyrate + H2O + NAD+ <=> 2-oxobutyrate + NADH + NH3 (preferred substrate, 92.34% of the activity with L-valine; product: 2-oxobutyrate is identical with alpha-ketobutyrate); Streptomyces albus [Hyun 2000b]
- L-2-aminobutyrate + H2O + NAD+ <=> 2-oxobutyrate + NADH + NH3 (preferred substrate, 92.34% of the activity with L-valine; product: reductive amination: 91.8% of the activity with 2-oxoisovalerate); Streptomyces albus [Hyun 2000b]
- L-alanine + H2O + NAD+ -> pyruvate + NH3 + NADH; Streptomyces virginiae [Hyun 2000b]
- L-alanine + H2O + NAD+ -> pyruvate + NH3 + NADH (product: pyruvate is identical with alpha-ketopropanoate and 2-oxopropanoate); Streptomyces virginiae [Priestley 1989]
- L-alanine + H2O + NAD+ <=> pyruvate + NH3 + NADH; Streptomyces coelicolor, Streptomyces fradiae, Kitasatospora aureofaciens [Hyun 2000b]
- L-alanine + H2O + NAD+ <=> pyruvate + NH3 + NADH (13.63% of the activity with L-valine); Streptomyces albus [Hyun 2000b]
- L-alanine + H2O + NAD+ <=> pyruvate + NH3 + NADH (14.7% of the activity with L-valine; product: pyruvate is identical with alpha-ketopropanoate and 2-oxopropanoate); Streptomyces fradiae [Vancura 1988]
- L-alanine + H2O + NAD+ <=> pyruvate + NH3 + NADH (14.7% of the activity with L-valine; product: reductive amination: 31.6% of the activity with 2-oxoisovalerate); Streptomyces fradiae [Vancura 1988]
- L-alanine + H2O + NAD+ <=> pyruvate + NH3 + NADH (3% of the activity with L-valine; product: pyruvate is identical with alpha-ketopropanoate and 2-oxopropanoate); Priestia megaterium [Honorat 1990]
- L-alanine + H2O + NAD+ <=> pyruvate + NH3 + NADH (3% of the activity with L-valine; product: reductive amination: 2% of the activity with 2-oxoisovalerate); Priestia megaterium [Honorat 1990]
- L-alanine + H2O + NAD+ <=> pyruvate + NH3 + NADH (5% of the activity with L-valine); Streptomyces coelicolor [Navarrete 1990]
- L-alanine + H2O + NAD+ <=> pyruvate + NH3 + NADH (VDH2: 4.5% of the activity with L-valine; product: VDH2: reductive amination, 20.8% of the activity with 2-oxoisovalerate); Kitasatospora aureofaciens [Nguyen 1995b]
- L-alanine + H2O + NAD+ <=> pyruvate + NH3 + NADH (VDH2: 4.5% of the activity with L-valine; product: pyruvate is identical with alpha-ketopropanoate and 2-oxopropanoate); Kitasatospora aureofaciens [Nguyen 1995b]
- L-alanine + H2O + NAD+ <=> pyruvate + NH3 + NADH (VDH2: 8.3% of the activity with L-valine; product: VDH2: reductive amination, 23.3% of the activity with 2-oxoisovalerate); Streptomyces fradiae [Nguyen 1995c]
- L-alanine + H2O + NAD+ <=> pyruvate + NH3 + NADH (VDH2: 8.3% of the activity with L-valine; product: pyruvate is identical with alpha-ketopropanoate and 2-oxopropanoate); Streptomyces fradiae [Nguyen 1995c]
- L-cysteine + H2O + NAD+ -> 3-mercapto-2-oxopropanoate + NH3 + NADH; Streptomyces coelicolor [Hyun 2000b]
- L-cysteine + H2O + NAD+ -> 3-mercapto-2-oxopropanoate + NH3 + NADH (3% of the activity with L-valine); Streptomyces coelicolor [Navarrete 1990]
- L-cysteine + H2O + NAD+ <=> 3-mercapto-2-oxopropanoate + NH3 + NADH (1.87% of the activity with L-valine); Streptomyces albus [Hyun 2000b]
- L-cysteine + H2O + NAD+ <=> 3-mercapto-2-oxopropanoate + NH3 + NADH (3.75% of the activity with L-valine, A124G mutant: 0.063%); Streptomyces albus [Hyun 2000a]
- L-isoleucine + H2O + NAD+ -> 3-methyl-2-oxopentanoate + NADH + NH3 (27.5% of the activity with L-valine); Streptomyces albus [Hyun 2006]
- L-isoleucine + H2O + NAD+ -> 3-methyl-2-oxopentanoate + NADH + NH3 (28% of the activity with L-valine); Streptomyces coelicolor [Navarrete 1990]
- L-isoleucine + H2O + NAD+ -> 3-methyl-2-oxopentanoate + NADH + NH3 (product: 2-oxo-3-methylvalerate is identical with alpha-keto-beta-methylpentanoate); Pisum sativum [Kagan 1969, Kagan 1970]
- L-isoleucine + H2O + NAD+ -> 3-methyl-2-oxopentanoate + NADH + NH3 (product: reductive amination: 59% of the activity of 2-oxoisovalerate, but no oxidative deamination of L-isoleucine); Pisum sativum [Kagan 1969, Kagan 1970]
- L-isoleucine + H2O + NAD+ <=> 3-methyl-2-oxopentanoate + NADH + NH3; Streptomyces virginiae, Streptomyces coelicolor [Priestley 1989, Hyun 2000b]
- L-isoleucine + H2O + NAD+ <=> 3-methyl-2-oxopentanoate + NADH + NH3 (12.46% of the activity with L-valine; product: 2-oxo-3-methylvalerate is identical with alpha-keto-beta-methylpentanoate); Streptomyces albus [Hyun 2000b]
- L-isoleucine + H2O + NAD+ <=> 3-methyl-2-oxopentanoate + NADH + NH3 (12.46% of the activity with L-valine; product: reductive amination: 35.6% of the activity with 2-oxoisovalerate); Streptomyces albus [Hyun 2000b]
- L-isoleucine + H2O + NAD+ <=> 3-methyl-2-oxopentanoate + NADH + NH3 (27.5% of the activity with L-valine, A124G mutant: 9.98%); Streptomyces albus [Hyun 2000a]
- L-isoleucine + H2O + NAD+ <=> 3-methyl-2-oxopentanoate + NADH + NH3 (29.4% of the activity with L-valine; product: 2-oxo-3-methylvalerate is identical with alpha-keto-beta-methylpentanoate); Streptomyces fradiae [Vancura 1988]
- L-isoleucine + H2O + NAD+ <=> 3-methyl-2-oxopentanoate + NADH + NH3 (29.4% of the activity with L-valine; product: reductive amination: 23.2% of the activity with 2-oxoisovalerate); Streptomyces fradiae [Vancura 1988]
- L-isoleucine + H2O + NAD+ <=> 3-methyl-2-oxopentanoate + NADH + NH3 (61.3% of the activity with L-leucine; product: 2-oxo-3-methylvalerate is identical with alpha-keto-beta-methylpentanoate); Priestia megaterium [Honorat 1990]
- L-isoleucine + H2O + NAD+ <=> 3-methyl-2-oxopentanoate + NADH + NH3 (61.3% of the activity with L-leucine; product: reductive amination: 21.9% of the activity with 2-oxoisovalerate); Priestia megaterium [Honorat 1990]
- L-isoleucine + H2O + NAD+ <=> 3-methyl-2-oxopentanoate + NADH + NH3 (VDH2: 22% of the activity with L-valine; product: 2-oxo-3-methylvalerate is identical with alpha-keto-beta-methylpentanoate); Streptomyces fradiae [Nguyen 1995c]
- L-isoleucine + H2O + NAD+ <=> 3-methyl-2-oxopentanoate + NADH + NH3 (VDH2: 22% of the activity with L-valine; product: VDH2: reductive amination, 16.6% of the activity with 2-oxoisovalerate); Streptomyces fradiae [Nguyen 1995c]
- L-isoleucine + H2O + NAD+ <=> 3-methyl-2-oxopentanoate + NADH + NH3 (VDH2: 34% of the activity with L-valine; product: 2-oxo-3-methylvalerate is identical with alpha-keto-beta-methylpentanoate); Kitasatospora aureofaciens [Nguyen 1995b]
- L-isoleucine + H2O + NAD+ <=> 3-methyl-2-oxopentanoate + NADH + NH3 (VDH2: 34% of the activity with L-valine; product: VDH2: reductive amination, 24.5% of the activity with 2-oxoisovalerate); Kitasatospora aureofaciens [Nguyen 1995b]
- L-isoleucine + H2O + NAD+ <=> 3-methyl-2-oxopentanoate + NADH + NH3 (product: 2-oxo-3-methylvalerate is identical with alpha-keto-beta-methylpentanoate); Streptomyces fradiae, Kitasatospora aureofaciens [Hyun 2000b]
- L-leucine + H2O + NAD+ -> 2-oxoisocaproate + NADH + NH3; Streptomyces coelicolor [Hyun 2000b]
- L-leucine + H2O + NAD+ -> 2-oxoisocaproate + NADH + NH3 (15% of the activity with L-valine); Streptomyces albus [Hyun 2006]
- L-leucine + H2O + NAD+ -> 2-oxoisocaproate + NADH + NH3 (8% of the activity with L-valine); Streptomyces coelicolor [Navarrete 1990]
- L-leucine + H2O + NAD+ <=> 2-oxoisocaproate + NADH + NH3 (15% of the activity with L-valine, A124G mutant: 5.03%); Streptomyces albus [Hyun 2000a]
- L-leucine + H2O + NAD+ <=> 2-oxoisocaproate + NADH + NH3 (24.5% of the activity with L-valine; product: 2-oxoisocaproate is identical with 2-oxo-4-methylpentanoate, 2-oxoisohexanoate and alpha-ketoisocaproate); Streptomyces fradiae [Vancura 1988]
- L-leucine + H2O + NAD+ <=> 2-oxoisocaproate + NADH + NH3 (24.5% of the activity with L-valine; product: reductive amination: 20% of the activity with 2-oxoisovalerate); Streptomyces fradiae [Vancura 1988]
- L-leucine + H2O + NAD+ <=> 2-oxoisocaproate + NADH + NH3 (7.46% of the activity with L-valine; product: 2-oxoisocaproate is identical with 2-oxo-4-methylpentanoate, 2-oxoisohexanoate and alpha-ketoisocaproate); Streptomyces albus [Hyun 2000b]
- L-leucine + H2O + NAD+ <=> 2-oxoisocaproate + NADH + NH3 (7.46% of the activity with L-valine; product: reductive amination: 26.85% of the activity with 2-oxoisovalerate); Streptomyces albus [Hyun 2000b]
- L-leucine + H2O + NAD+ <=> 2-oxoisocaproate + NADH + NH3 (VDH2: 24% of the activity with L-valine; product: 2-oxoisocaproate is identical with 2-oxo-4-methylpentanoate, 2-oxoisohexanoate and alpha-ketoisocaproate); Streptomyces fradiae [Nguyen 1995c]
- L-leucine + H2O + NAD+ <=> 2-oxoisocaproate + NADH + NH3 (VDH2: 24% of the activity with L-valine; product: VDH2: reductive amination, 20% of the activity with 2-oxoisovalerate); Streptomyces fradiae [Nguyen 1995c]
- L-leucine + H2O + NAD+ <=> 2-oxoisocaproate + NADH + NH3 (VDH2: 52.8% of the activity with L-valine; product: 2-oxoisocaproate is identical with 2-oxo-4-methylpentanoate, 2-oxoisohexanoate and alpha-ketoisocaproate); Kitasatospora aureofaciens [Nguyen 1995b]
- L-leucine + H2O + NAD+ <=> 2-oxoisocaproate + NADH + NH3 (VDH2: 52.8% of the activity with L-valine; product: VDH2: reductive amination, 26.5% of the activity with 2-oxoisovalerate); Kitasatospora aureofaciens [Nguyen 1995b]
- L-leucine + H2O + NAD+ <=> 2-oxoisocaproate + NADH + NH3 (preferred substrate; product: 2-oxoisocaproate is identical with 2-oxo-4-methylpentanoate, 2-oxoisohexanoate and alpha-ketoisocaproate); Priestia megaterium [Honorat 1990]
- L-leucine + H2O + NAD+ <=> 2-oxoisocaproate + NADH + NH3 (preferred substrate; product: reductive amination: 21.1% of the activity with 2-oxoisovalerate); Priestia megaterium [Honorat 1990]
- L-leucine + H2O + NAD+ <=> 2-oxoisocaproate + NADH + NH3 (product: 2-oxoisocaproate is identical with 2-oxo-4-methylpentanoate, 2-oxoisohexanoate and alpha-ketoisocaproate); Streptomyces virginiae, Streptomyces fradiae, Kitasatospora aureofaciens [Priestley 1989, Hyun 2000b]
- L-methionine + H2O + NAD+ <=> 4-(methylthio)-2-oxobutanoic acid + NH3 + NADH (VDH2: 2% of the activity with L-valine); Kitasatospora aureofaciens [Nguyen 1995b]
- L-norleucine + H2O + NAD+ -> 2-oxocaproate + NADH + NH3 (15% of the activity with L-valine); Streptomyces albus [Hyun 2006]
- L-norleucine + H2O + NAD+ <=> 2-oxocaproate + NADH + NH3 (15% of the activity with L-valine, A124G mutant: 15%); Streptomyces albus [Hyun 2000a]
- L-norleucine + H2O + NAD+ <=> 2-oxocaproate + NADH + NH3 (4.7% of the activity with L-valine; product: 2-oxocaproate is identical with 2-oxohexanoate and alpha-keto-n-hexanoate); Priestia megaterium [Honorat 1990]
- L-norleucine + H2O + NAD+ <=> 2-oxocaproate + NADH + NH3 (4.7% of the activity with L-valine; product: reductive amination: 9.7% of the activity with 2-oxoisovalerate); Priestia megaterium [Honorat 1990]
- L-norleucine + H2O + NAD+ <=> 2-oxocaproate + NADH + NH3 (51.5% of the activity with L-valine; product: 2-oxocaproate is identical with 2-oxohexanoate and alpha-keto-n-hexanoate); Streptomyces fradiae [Vancura 1988]
- L-norleucine + H2O + NAD+ <=> 2-oxocaproate + NADH + NH3 (51.5% of the activity with L-valine; product: reductive amination: 43.8% of the activity with 2-oxoisovalerate); Streptomyces fradiae [Vancura 1988]
- L-norleucine + H2O + NAD+ <=> 2-oxocaproate + NADH + NH3 (VDH2: 18.5% of the activity with L-valine); Kitasatospora aureofaciens [Nguyen 1995b]
- L-norleucine + H2O + NAD+ <=> 2-oxocaproate + NADH + NH3 (VDH2: 34.5% of the activity with L-valine); Streptomyces fradiae [Nguyen 1995c]
- L-norleucine + H2O + NAD+ <=> 2-oxocaproate + NADH + NH3 (product: 2-oxocaproate is identical with 2-oxohexanoate and alpha-keto-n-hexanoate); Streptomyces virginiae [Priestley 1989]
- L-norvaline + H2O + NAD+ -> 2-oxovalerate + NH3 + NADH (as active as with L-valine); Streptomyces albus [Hyun 2006]
- L-norvaline + H2O + NAD+ <=> 2-oxovalerate + NH3 + NADH (100.5% of the activity of L-valine, A124G mutant: 28.77%); Streptomyces albus [Hyun 2000a]
- L-norvaline + H2O + NAD+ <=> 2-oxovalerate + NH3 + NADH (47.2% of the activity with L-leucine; product: 2-oxovalerate is identical with 2-oxopentanoate and alpha-ketovalerate); Priestia megaterium [Honorat 1990]
- L-norvaline + H2O + NAD+ <=> 2-oxovalerate + NH3 + NADH (47.2% of the activity with L-leucine; product: reductive amination: 37% of the activity with 2-oxoisovalerate); Priestia megaterium [Honorat 1990]
- L-norvaline + H2O + NAD+ <=> 2-oxovalerate + NH3 + NADH (98% of the activity with L-valine; product: 2-oxovalerate is identical with 2-oxopentanoate and alpha-ketovalerate); Streptomyces fradiae [Vancura 1988]
- L-norvaline + H2O + NAD+ <=> 2-oxovalerate + NH3 + NADH (98% of the activity with L-valine; product: reductive amination: 79.5% of the activity with 2-oxoisovalerate); Streptomyces fradiae [Vancura 1988]
- L-norvaline + H2O + NAD+ <=> 2-oxovalerate + NH3 + NADH (VDH2: 100% of the activity with L-valine); Kitasatospora aureofaciens [Nguyen 1995b]
- L-norvaline + H2O + NAD+ <=> 2-oxovalerate + NH3 + NADH (VDH2: 96% of the activity with L-valine); Streptomyces fradiae [Nguyen 1995c]
- L-norvaline + H2O + NAD+ <=> 2-oxovalerate + NH3 + NADH (product: 2-oxovalerate is identical with 2-oxopentanoate and alpha-ketovalerate); Streptomyces virginiae [Priestley 1989]
- L-norvaline + H2O + NAD+ <=> 2-oxovalerate + NH3 + NADH (product: optimal chain length for reductive amination); Streptomyces virginiae [Priestley 1989]
- L-phenylalanine + H2O + NAD+ <=> 2-oxo-3-phenylpropanoic acid + NH3 + NADH (1.25% of the activity with L-valine, A124G mutant: 2.5%); Streptomyces albus [Hyun 2000a]
- L-phenylalanine + H2O + NAD+ <=> 2-oxo-3-phenylpropanoic acid + NH3 + NADH (only 0.95% of the activity with L-valine); Streptomyces albus [Hyun 2000b]
- L-valine + NAD(P)+ + H2O -> 2-oxoisovalerate + NH3 + NAD(P)H; Streptomyces fradiae, Kitasatospora aureofaciens, Kitasatospora aureofaciens BS-5, Streptomyces fradiae 30/3 [Nguyen 1995a]
- L-valine + NAD(P)+ + H2O <=> 2-oxoisovalerate + NH3 + NAD(P)H (88.9% of the activity with L-leucine; product: 2-oxoisovalerate is identical with 3-methyl-2-oxobutanoate and alpha-ketoisovalerate); Priestia megaterium [Honorat 1990]
- L-valine + NAD(P)+ + H2O <=> 2-oxoisovalerate + NH3 + NAD(P)H (88.9% of the activity with L-leucine; product: NADH); Priestia megaterium [Honorat 1990]
- L-valine + NAD(P)+ + H2O <=> 2-oxoisovalerate + NH3 + NAD(P)H (88.9% of the activity with L-leucine; product: reductive amination: preferred substrate); Priestia megaterium [Honorat 1990]
- L-valine + NAD(P)+ + H2O <=> 2-oxoisovalerate + NH3 + NAD(P)H (A124G mutant: 3.75% of the activity with L-valine in wild type; product: 2-oxoisovalerate is identical with 3-methyl-2-oxobutanoate and alpha-ketoisovalerate); Streptomyces albus [Hyun 2000a]
- L-valine + NAD(P)+ + H2O <=> 2-oxoisovalerate + NH3 + NAD(P)H (A124G mutant: 3.75% of the activity with L-valine in wild type; product: NADH); Streptomyces albus [Hyun 2000a]
- L-valine + NAD(P)+ + H2O <=> 2-oxoisovalerate + NH3 + NAD(P)H (L-valine oxidized efficiently; product: 2-oxoisovalerate is identical with 3-methyl-2-oxobutanoate and alpha-ketoisovalerate); Streptomyces coelicolor, Streptomyces coelicolor A3(2) [Navarrete 1990]
- L-valine + NAD(P)+ + H2O <=> 2-oxoisovalerate + NH3 + NAD(P)H (L-valine oxidized efficiently; product: NADH); Streptomyces coelicolor, Streptomyces coelicolor A3(2) [Navarrete 1990]
- L-valine + NAD(P)+ + H2O <=> 2-oxoisovalerate + NH3 + NAD(P)H (NAD+; product: 2-oxoisovalerate is identical with 3-methyl-2-oxobutanoate and alpha-ketoisovalerate); Priestia megaterium, Streptomyces fradiae, Streptomyces fradiae 30/3, Streptomyces coelicolor, Streptomyces coelicolor A3(2), Streptomyces virginiae, Streptomyces albus, Kitasatospora aureofaciens, Kitasatospora aureofaciens BS-5 [Honorat 1990, Vancura 1988, Navarrete 1990, Priestley 1989, Hyun 2000a, Hyun 2000b, Nguyen 1995b, Nguyen 1995c]
- L-valine + NAD(P)+ + H2O <=> 2-oxoisovalerate + NH3 + NAD(P)H (NAD+; product: NADH); Priestia megaterium, Streptomyces fradiae, Streptomyces fradiae 30/3, Streptomyces coelicolor, Streptomyces coelicolor A3(2), Streptomyces virginiae, Streptomyces albus, Kitasatospora aureofaciens, Kitasatospora aureofaciens BS-5 [Honorat 1990, Vancura 1988, Navarrete 1990, Priestley 1989, Hyun 2000a, Hyun 2000b, Nguyen 1995b, Nguyen 1995c]
- L-valine + NAD(P)+ + H2O <=> 2-oxoisovalerate + NH3 + NAD(P)H (NAD+; product: reductive amination: preferred substrate); Priestia megaterium, Streptomyces fradiae, Streptomyces fradiae 30/3, Streptomyces virginiae, Streptomyces albus, Kitasatospora aureofaciens, Kitasatospora aureofaciens BS-5 [Honorat 1990, Vancura 1988, Priestley 1989, Hyun 2000b, Nguyen 1995b, Nguyen 1995c]
- L-valine + NAD(P)+ + H2O <=> 2-oxoisovalerate + NH3 + NAD(P)H (NADP+); Phaseolus vulgaris, Triticum aestivum, Pisum sativum, Zea mays, Glycine max, Plantago sp. [Kagan 1970]
- L-valine + NAD(P)+ + H2O <=> 2-oxoisovalerate + NH3 + NAD(P)H (NADP+; product: 2-oxoisovalerate is identical with 3-methyl-2-oxobutanoate and alpha-ketoisovalerate); Streptomyces fradiae, Streptomyces fradiae 30/3, Pisum sativum, Phaseolus vulgaris, Triticum aestivum, Zea mays, Glycine max, Plantago sp. [Vancura 1988, Kagan 1969, Kagan 1968]
- L-valine + NAD(P)+ + H2O <=> 2-oxoisovalerate + NH3 + NAD(P)H (NADP+; product: NADH); Streptomyces fradiae, Streptomyces fradiae 30/3 [Vancura 1988]
- L-valine + NAD(P)+ + H2O <=> 2-oxoisovalerate + NH3 + NAD(P)H (NADP+; product: NADPH); Pisum sativum, Phaseolus vulgaris, Triticum aestivum, Zea mays, Glycine max, Plantago sp. [Kagan 1969, Kagan 1968]
- L-valine + NAD(P)+ + H2O <=> 2-oxoisovalerate + NH3 + NAD(P)H (NADP+; product: reductive amination: preferred substrate); Streptomyces fradiae [Vancura 1988]
- L-valine + NAD(P)+ + H2O <=> 2-oxoisovalerate + NH3 + NAD(P)H (in the enzyme associated with subcellular structures in shoots it is 2.5:1; product: 2-oxoisovalerate is identical with 3-methyl-2-oxobutanoate and alpha-ketoisovalerate); Phaseolus vulgaris, Triticum aestivum, Pisum sativum, Zea mays, Glycine max, Plantago sp. [Kagan 1968]
- L-valine + NAD(P)+ + H2O <=> 2-oxoisovalerate + NH3 + NAD(P)H (in the enzyme associated with subcellular structures in shoots it is 2.5:1; product: NADPH); Phaseolus vulgaris, Triticum aestivum, Pisum sativum, Zea mays, Glycine max, Plantago sp. [Kagan 1968]
- L-valine + NAD(P)+ + H2O <=> 2-oxoisovalerate + NH3 + NAD(P)H (in the enzyme associated with subcellular structures in shoots it is 5:1); Phaseolus vulgaris, Triticum aestivum, Pisum sativum, Zea mays, Glycine max, Plantago sp. [Kagan 1970]
- L-valine + NAD(P)+ + H2O <=> 2-oxoisovalerate + NH3 + NAD(P)H (preferred substrate; product: 2-oxoisovalerate is identical with 3-methyl-2-oxobutanoate and alpha-ketoisovalerate); Streptomyces albus, Streptomyces fradiae, Streptomyces fradiae 30/3 [Hyun 2000b, Nguyen 1995c]
- L-valine + NAD(P)+ + H2O <=> 2-oxoisovalerate + NH3 + NAD(P)H (preferred substrate; product: NADH); Streptomyces albus, Streptomyces fradiae, Streptomyces fradiae 30/3 [Hyun 2000b, Nguyen 1995c]
- L-valine + NAD(P)+ + H2O <=> 2-oxoisovalerate + NH3 + NAD(P)H (preferred substrate; product: reductive amination: preferred substrate); Streptomyces albus, Streptomyces fradiae, Streptomyces fradiae 30/3 [Hyun 2000b, Nguyen 1995c]
- L-valine + NAD(P)+ + H2O <=> 2-oxoisovalerate + NH3 + NAD(P)H (rate of reductive amination of ketoanalogue of valine 5 times greater than rate of oxidative deamination of L-valine; product: 2-oxoisovalerate is identical with 3-methyl-2-oxobutanoate and alpha-ketoisovalerate); Pisum sativum [Kagan 1969]
- L-valine + NAD(P)+ + H2O <=> 2-oxoisovalerate + NH3 + NAD(P)H (rate of reductive amination of ketoanalogue of valine 5 times greater than rate of oxidative deamination of L-valine; product: NADPH); Pisum sativum [Kagan 1969]
- L-valine + NAD(P)+ + H2O <=> 2-oxoisovalerate + NH3 + NAD(P)H (reductive amination rate is twice the oxidative deamination rate; product: 2-oxoisovalerate is identical with 3-methyl-2-oxobutanoate and alpha-ketoisovalerate); Streptomyces fradiae [Nguyen 1995c]
- L-valine + NAD(P)+ + H2O <=> 2-oxoisovalerate + NH3 + NAD(P)H (reductive amination rate is twice the oxidative deamination rate; product: NADH); Streptomyces fradiae [Nguyen 1995c]
- L-valine + NAD(P)+ + H2O <=> 2-oxoisovalerate + NH3 + NAD(P)H (reductive amination rate is twice the oxidative deamination rate; product: reductive amination: preferred substrate); Streptomyces fradiae [Nguyen 1995c]
- L-valine + NAD(P)+ + H2O <=> 2-oxoisovalerate + NH3 + NAD(P)H (soluble enzyme in roots: ratio of rate of reductive amination of valine ketoanalogue to the rate of oxidative deamination of L-valine is 1:1); Pisum sativum [Kagan 1970]
- L-valine + NAD(P)+ + H2O <=> 2-oxoisovalerate + NH3 + NAD(P)H (soluble enzyme in roots: ratio of rate of reductive amination of valine ketoanalogue to the rate of oxidative deamination of L-valine is 1:1; product: 2-oxoisovalerate is identical with 3-methyl-2-oxobutanoate and alpha-ketoisovalerate); Pisum sativum [Kagan 1969, Kagan 1968]
- L-valine + NAD(P)+ + H2O <=> 2-oxoisovalerate + NH3 + NAD(P)H (soluble enzyme in roots: ratio of rate of reductive amination of valine ketoanalogue to the rate of oxidative deamination of L-valine is 1:1; product: NADPH); Pisum sativum [Kagan 1969, Kagan 1968]
- L-valine + NAD+ + H2O -> 2-oxoisovalerate + NH3 + NADH; Streptomyces albus [Hyun 2006]

Enzyme: EC 1.4.1.8: valine dehydrogenase (NADP+).
Class: Oxidoreductases > Acting on the CH-NH2 group of donors > With NAD+ or NADP+ as acceptor
Synonyms: dehydrogenase, valine (nicotinamide adenine dinucleotide phosphate), ValDH, valine dehydrogenase (nicotinamide adenine dinucleotide phosphate), VDH
BRENDA pathways: alanine metabolism; leucine metabolism
KEGG pathways: Alanine, aspartate and glutamate metabolism; Biosynthesis of secondary metabolites; Phenylalanine metabolism; Phenylalanine, tyrosine and tryptophan biosynthesis; Taurine and hypotaurine metabolism; Valine, leucine and isoleucine biosynthesis; Valine, leucine and isoleucine degradation
MetaCyc pathways: L-alanine degradation IV
Protein:
- Streptomyces fradiae, Streptomyces fradiae 30/3, Streptomyces coelicolor, Pisum sativum, Glycine max, Phaseolus vulgaris, Plantago sp., Triticum aestivum, Zea mays, Kitasatospora aureofaciens BS-5, Streptomyces albus [Vancura 1988, Navarrete 1990, Kagan 1969, Kagan 1968, Kagan 1970, Nguyen 1995a, Nguyen 1995b, Nguyen 1995c, Hyun 2006]
- VDH activity detectable; strains HK 701, HK 702, HK 703, HK 704, HK 705; Planococcus sp. (in: Bacteria) [Van Hao 1985]
- VDH activity detectable; strains HK 709, HK706, HK 707, HK 708; Planococcus citreus [Van Hao 1985]
- actinorhodin producer; Streptomyces coelicolor [Hyun 2000b]
- crude extract; Kitasatospora aureofaciens, Streptomyces fradiae [Nguyen 1995a]
- monensin producer; Streptomyces virginiae [Hyun 2000b]
- salinomycin producer; Streptomyces albus [Hyun 2000a]
- salinomycin producer; strain ATCC 21838 Â; Streptomyces albus [Hyun 2000b]
- spiramycin producer; Kitasatospora aureofaciens [Hyun 2000b]
- strain ATCC 39118; Priestia megaterium [Honorat 1990]
- strains A 3823.5 and ATCC 15413; Streptomyces virginiae [Priestley 1989]
- two enzymes: VDH1 and VDH2; tylosin producer; Streptomyces fradiae [Nguyen 1995c]
- two isoenzymes: VDH1 and VDH2; Kitasatospora aureofaciens [Nguyen 1995b]
- tylosin producer; Streptomyces fradiae [Hyun 2000b]

References:
[Honorat 1990] Honorat, A.; Monot, F.; Ballerini, D. Synthesis of L-alanine and L-valine by enzyme systems from Bacillus megaterium (1990), Enzyme Microb. Technol., 12, 515-520.
[Vancura 1988] Vancura, A.; Vancurova, I.; Volc, J.; Fussey, S.P.M.; Flieger, M.; Neuzil, J.; Marsalek, J.; Behal, V. Valine dehydrogenase from Streptomyces fradiae: purification and properties (1988), J. Gen. Microbiol., 134, 3213-3219.
[Van Hao 1985] Van Hao, M.; Komagata, K. A new species of Planococcus, P. kocurii isolated from fish, frozen foods, and fish curing brine (1985), J. Gen. Appl. Microbiol., 31, 441-455.
[Navarrete 1990] Navarrete, R.M.; Vara, J.A.; Hutchinson, C.R. Purification of an inducible L-valine dehydrogenase of Streptomyces coelicolor A3(2) (1990), J. Gen. Microbiol., 136, 273-281.
[Priestley 1989] Priestley, N.D.; Robinson, J.A. Purification and catalytic properties of L-valine dehydrogenase from Streptomyces cinnamonensis (1989), Biochem. J., 261, 853-861.
[Kagan 1969] Kagan, Z.S.; Polyakov, V.A.; Kretovich, V.L. Purification and properties of valine dehydrogenase (1969), Biokhimiya, 34, 59-65.
[Kagan 1968] Kagan, Z.S.; Polyakov, V.A.; Kretovich, V.L. Soluble valine dehydrogenase from roots of plant seedlings (1968), Biokhimiya, 33, 89-96.
[Kagan 1970] Kagan, Z.S.; Polyakov, V.A.; Kretovich, V.L. Further studies on plant valine dehydrogenase (1970), Enzymologia, 38, 201-224.
[Nguyen 1995a] Nguyen, K.T.; Nguyen, L.T.; Behal, V. The introduction of valine dehydrogenase activity from Streptomyces by L-valine is not repressed by ammonium (1995), Biotechnol. Lett., 17, 31-34.
[Hyun 2000a] Hyun, C.G.; Kim, S.S.; Lee, I.H.; Suh, J.W. Alteration of substrate specificity of valine dehydrogenase from Streptomyces albus (2000), Antonie van Leeuwenhoek, 78, 237-242.
[Hyun 2000b] Hyun, C.G.; Kim, S.S.; Park, K.H.; Suh, J.W. Valine dehydrogenase from Streptomyces albus: gene cloning, heterologous expression and identification of active site by site-directed mutagenesis (2000), FEMS Microbiol. Lett., 182, 29-34.
[Nguyen 1995b] Nguyen, L.T.; Nguyen, K.T.; Kopecky, J.; Nova, P.; Novotna, J.; Behal, V. Purification and characterization of a novel valine dehydrogenase from Streptomyces aureofaciens (1995), Biochim. Biophys. Acta, 1251, 186-190.
[Nguyen 1995c] Nguyen, L.T.; Nguyen, K.T.; Spizek, J.; Behal, V. The tylosin producer, Streptomyces fradiae, contains a second valine dehydrogenase (1995), Microbiology, 141, 1139-1145.
[Hyun 2006] Hyun, C.G.; Kim, S.S.; Suh, J.W. Identification of essential amino acid residues in valine dehydrogenase from Streptomyces albus (2006), J. Microbiol., 44, 50-53.